One subsystem of Curated model of A. baumannii AYE (BioModels MODEL2406250007), a genome-scale metabolic model of Acinetobacter baumannii AYE: 11 reactions and 18 genes.

reaction | equation | compartment | EC | gene rule | PMID
Indole 3 pyruvate decarboxylase | H+ + Indolepyruvate <=> CO2 + Indole 3 acetaldehyde | cytosol | 4.1.1.74, 4.1.1.43 | ABAYE_RS05605 | -
Aldehyde dehydrogenase (indole-3-acetaldehyde, NAD) | H2O + Indole 3 acetaldehyde + NAD+ => 2 H+ + Indole 3 acetate + NADH | cytosol | 1.2.1.3 | ABAYE_RS05595 or ABAYE_RS07685 or ABAYE_RS11785 or ABAYE_RS14150 | -
Amidase | H2O + Indole 3 acetamide <=> Indole 3 acetate + Ammonium | cytosol | 3.5.1.4 | ABAYE_RS08820 or ABAYE_RS12205 | -
Aldehyde dehydrogenase  indole 3 acetaldehyde  NADP | H2O + Indole 3 acetaldehyde + NADP+ => 2 H+ + Indole 3 acetate + NADPH | cytosol | 1.2.1.5 | ABAYE_RS05595 or ABAYE_RS07685 or ABAYE_RS11785 or ABAYE_RS14150 | -
Tryptophanyl-tRNA synthetase | ATP + TRNA(Trp) + L-Tryptophan => AMP + Diphosphate + L-Tryptophanyl-tRNA(Trp) | cytosol | 6.1.1.2 | ABAYE_RS04470 | -
L-Formylkynurenine hydrolase | L Formylkynurenine + H2O <=> L-Alanine + H+ + N-Formylanthranilate | cytosol | 3.7.1.3 | ABAYE_RS08330 | -
Kynureninase | L Kynurenine + H2O <=> L-Alanine + Anthranilate + H+ | cytosol | 3.7.1.3 | ABAYE_RS08330 | -
3 Hydroxy L kynurenine hydrolase | H2O + 3 Hydroxy L kynurenine <=> 3 Hydroxyanthranilate + L-Alanine | cytosol | 3.7.1.3 | ABAYE_RS08330 | -
CTLSE | 2 3 Hydroxyanthranilate + 2 O2 => Cinnavalinante + 2 Hydrogen peroxide | cytosol | - | ABAYE_RS11495 or ABAYE_RS11825 or ABAYE_RS16730 | -
ODH2E | 2 Oxoadipate + CoA + NAD+ => CO2 + Glutaryl-CoA mitochondria + NADH | cytosol | - | ABAYE_RS04435 | -
MTFF | 5-Methyltetrahydrofolate + 3-(2-Aminoethyl)-1H-indol-5-ol <=> 5-Formyltetrahydrofolate + H2O + 5-MeOT | cytosol | - | ABAYE_RS03665 or ABAYE_RS12465 or ABAYE_RS12870 or ABAYE_RS13845 or ABAYE_RS14315 | -

Genes: ABAYE_RS05605, ABAYE_RS04470, ABAYE_RS08820, ABAYE_RS12205, ABAYE_RS08330, ABAYE_RS04435, ABAYE_RS11495, ABAYE_RS11825, ABAYE_RS16730, ABAYE_RS05595, ABAYE_RS07685, ABAYE_RS11785, ABAYE_RS14150, ABAYE_RS03665, ABAYE_RS12465, ABAYE_RS12870, ABAYE_RS13845, ABAYE_RS14315

Subsystem: Tryptophan metabolism